Type: synthetic organic

Targets:
- 5-HT1B receptor [HTR1B] (agonist, full agonist; pKi 8.1-8.7; human; PMID 1565658, 10513577)
- 5-HT1D receptor [HTR1D] (agonist, full agonist; pKi 8.5-8.6; human; PMID 1565658, 1652050)
- 5-HT2A receptor [HTR2A] (agonist, full agonist; pKi 5.4; human; PMID 15322733)
- 5-HT2B receptor [HTR2B] (agonist, full agonist; pKi 6.1; human; PMID 15322733)
- 5-HT2C receptor [HTR2C] (agonist, full agonist; pKi 5.6; human; PMID 15322733)
- 5-HT6 receptor [Htr6] (agonist, full agonist; pKi 6.1; rat; PMID 7680751)

Ligand: CGS-12066